Organism: Mycobacterium marinum (strain ATCC BAA-535 / M)

Sub-pathway: 2-hydroxy-3-oxobutyl phosphate from D-ribulose 5-phosphate
Step 1 of 1: Riboflavin biosynthesis protein RibBA, gene ribBA (MMAR_2222), UniProt B2HP67, EC 4.1.99.12, 3.5.4.25
  D-ribulose 5-phosphate = (2S)-2-hydroxy-3-oxobutyl phosphate + formate + H(+) [RHEA:18457]
  GTP + 4 H2O = 2,5-diamino-6-hydroxy-4-(5-phosphoribosylamino)-pyrimidine + formate + 2 phosphate + 3 H(+) [RHEA:23704]
  Cofactors: Mg(2+), Mn(2+), Zn(2+)
  Function: Catalyzes the conversion of D-ribulose 5-phosphate to formate and 3,4-dihydroxy-2-butanone 4-phosphate.
  Function: Catalyzes the conversion of GTP to 2,5-diamino-6-ribosylamino-4(3H)-pyrimidinone 5'-phosphate (DARP), formate and pyrophosphate.
  Evidence for the pathway: by sequence model

Sub-pathway: 5-amino-6-(D-ribitylamino)uracil from GTP
Step 1 of 4: Riboflavin biosynthesis protein RibBA, gene ribBA (MMAR_2222), UniProt B2HP67, EC 4.1.99.12, 3.5.4.25
  D-ribulose 5-phosphate = (2S)-2-hydroxy-3-oxobutyl phosphate + formate + H(+) [RHEA:18457]
  GTP + 4 H2O = 2,5-diamino-6-hydroxy-4-(5-phosphoribosylamino)-pyrimidine + formate + 2 phosphate + 3 H(+) [RHEA:23704]
  Cofactors: Mg(2+), Mn(2+), Zn(2+)
  Evidence for the pathway: by sequence model

Sub-pathway: riboflavin from 2-hydroxy-3-oxobutyl phosphate and 5-amino-6-(D-ribitylamino)uracil
Step 1 of 2: 6,7-dimethyl-8-ribityllumazine synthase, gene ribH (MMAR_2223), UniProt B2HP68, EC 2.5.1.78
  (2S)-2-hydroxy-3-oxobutyl phosphate + 5-amino-6-(D-ribitylamino)uracil = 6,7-dimethyl-8-(1-D-ribityl)lumazine + phosphate + 2 H2O + H(+) [RHEA:26152]
  Function: Catalyzes the formation of 6,7-dimethyl-8-ribityllumazine by condensation of 5-amino-6-(D-ribitylamino)uracil with 3,4-dihydroxy-2-butanone 4-phosphate. This is the penultimate step in the biosynthesis of riboflavin.
  Evidence for the pathway: by sequence model

Pathway: riboflavin biosynthesis (cofactor biosynthesis) in Mycobacterium marinum (strain ATCC BAA-535 / M).
